Reaction: Phosphatidyl 1D myo inositol (yeast specific) (MNXM2273) [side 1] = Phosphatidyl 1D myo inositol (yeast specific) (MNXM2273) [side 2]
Mass and charge balanced. Transport between compartments.

The same reaction in each source database:
- BiGG: Phosphatidyl 1D myo inositol  yeast specific C4140H7644O1300P100 [model boundary] = Phosphatidyl 1D myo inositol  yeast specific C4140H7644O1300P100 [extracellular]
- BiGG: Phosphatidyl 1D myo inositol  yeast specific C4140H7644O1300P100 [nucleus] = Phosphatidyl 1D myo inositol  yeast specific C4140H7644O1300P100 [cytosol]

Names: Phosphatidyl 1D myo inositol yeast specific exchange; Phosphatidyl 1D myo insoitol nuclear transport (yeast specific)

Source identifiers: BiGG EX_ptd1ino_SC_e, BiGG PTD1INOtn_SC
MetaNetX MNXR103321
